3-chlorotoluene degradation I

Source: MetaCyc pathway diagram

Identifier: PWY-6103

Processes:
1. 3-chlorotoluene + O2 + H+ + NADH => (1R,2S)-5-chloro-3-methylcyclohexa-3,5-diene-1,2-diol + NAD+
   catalysed by: chlorobenzene dioxygenase (chlorobenzene dioxygenase terminal oxidase ferredoxin reductase subunit, chlorobenzene dioxygenase terminal oxidase large subunit, chlorobenzene dioxygenase terminal oxidase small subunit, chlorobenzene dioxygenase terminal oxidass ferredoxin subunit)
2. NAD+ + (1R,2S)-5-chloro-3-methylcyclohexa-3,5-diene-1,2-diol => NADH + 5-chloro-3-methylcatechol + H+
   catalysed by: TecB
